HIFs and NRF2, adaptive response systems to variable oxygen availability
Hypoxia, oxidative stress, and the interplay of HIFs and NRF2 signaling in cancer. Taegeun Bae, et al. Exp Mol Med. 2024 Mar;56(3). PMC10985007, F1

[Left] In hypoxic conditions, HIFs stabilize, translocate into the nucleus, and bind to the HRE, thereby inducing the expression of their target genes. In the presence of oxygen, HIFs are continuously degraded by the canonical PHD/pVHL-mediated pathway. The regulatory mechanism of FIH-1 also contributes to the inhibition of HIF activity. [Right] NRF2 maintains cellular redox homeostasis in response to oxidative stress, which can be induced by an excess oxygen environment. ROS/electrophiles and nonelectrophiles, such as p62, can inhibit NRF2-KEAP1 interactions to activate NRF2 target gene expression. This inhibition occurs through the KEAP1 Cys modification and competition with KEAP1 for binding to NRF2. Additionally, as a KEAP1-independent regulatory pathway, NRF2 phosphorylation by GSK-3β leads to β-TrCP-mediated proteasomal degradation of NRF2

Text mining of the figure suggests these Homo sapiens genes: CUL2, VHL, RBX1, CUL3, CUL1
